Liquid-Liquid Phase Separation (LLPS) in Cellular Signal Transduction Pathways
Liquid-liquid phase separation in cell physiology and cancer biology: recent advances and therapeutic implications. Ziyuan Huang, et al. Front Oncol. 2025;15(NA). PMC11994588, F3

The Role of Liquid-Liquid Phase Separation (LLPS) in Cellular Signal Transduction Pathways. (A) Ras Signaling Pathway: Ras proteins, as small GTP-binding entities, utilize LLPS to form phase-separated microenvironments near the cell membrane. This increases the local concentration of Ras and its effectors, enhancing signal transduction. Raf kinase forms LLPS droplets with scaffold protein KSR1, enriching downstream kinases MEK and ERK. (B) SynGAP and PSD-95: These proteins experience concentration-dependent LLPS, creating dynamic, membrane-deficient, protein-rich phases. This hinders Ras/Rap GTPase activation, thus modulating the Ras signaling pathway. (C) Wnt Signaling Pathway: LLPS facilitates the assembly of the β-catenin destruction complex (DC), wherein Axin1 and APC (Adenomatous Polyposis Co) form condensates concentrating other DC components. This promotes β-catenin phosphorylation and degradation. Upon Wnt pathway activation, LRP6 phosphorylation inhibits Axin1’s phase separation, reducing DC assembly. DC condensates interact with Wnt receptor complexes, forming larger aggregates crucial for signal transduction. (D) Insulin Signaling Pathway: Upon insulin stimulation, PI3K and its effectors, like Akt, localize to specific membrane regions, forming phase-separated condensates. This spatial organization amplifies PI3K activity, providing efficiency and specificity in signal transduction through more effective interactions with substrates and regulatory partners. (E) Tumor Suppressor p53: The transactivation domain of p53 binds to Poly-PR or Poly-GR sequences, inducing LLPS, which affects transcription regulation, cell cycle control, DNA repair, and apoptosis

Automatic matches of the figure's words to Homo sapiens gene names (unchecked): MTOR, AXIN1, APC
